Lipopolysaccharide Biosynthesis / Recycling in Escherichia coli SMS-3-5
Subsystem of iEcSMS35_1347, a genome-scale metabolic model of Escherichia coli SMS-3-5. It holds 56 reactions and 43 genes.

1. Core oligosaccharide lipid A transport via ABC system (periplasm)
   ATP [cytosol] + Core oligosaccharide lipid A [cytosol] + H2O [cytosol] => ADP [cytosol] + Core oligosaccharide lipid A [periplasm] + H+ [cytosol] + Phosphate [cytosol]
   Genes: msbA

2. Core oligosaccharide lipid A transport via ABC system (periplasm to extracellular)
   ATP [cytosol] + Core oligosaccharide lipid A [periplasm] + H2O [cytosol] => ADP [cytosol] + Core oligosaccharide lipid A [extracellular space] + H+ [cytosol] + Phosphate [cytosol]
   Genes: lptA and lptB and EcSMS35_3495 and EcSMS35_4742 and EcSMS35_4743

3. Core oligosaccharide lipid A:hexadecanoate transferase (n-C16:0) (extracellular membrane)
   Core oligosaccharide lipid A + H+ + Hexadecanoate (n-C16:0) => H2O + Hepta-acylated core oligosaccharide lipid A (E. coli)  (extracellular space)
   Genes: pagP

4. Lipid A core kinase (periplasm)
   Core oligosaccharide lipid A + Undecaprenyl diphosphate => Core oligosaccharide lipid A diphosphate + Undecaprenyl phosphate  (periplasm)
   Genes: EcSMS35_2323

5. Core oligosaccharide lipid A diphosphate transport via ABC system (periplasm to extracellular)
   ATP [cytosol] + Core oligosaccharide lipid A diphosphate [periplasm] + H2O [cytosol] => ADP [cytosol] + Core oligosaccharide lipid A diphosphate [extracellular space] + H+ [cytosol] + Phosphate [cytosol]
   Genes: lptA and lptB and EcSMS35_3495 and EcSMS35_4742 and EcSMS35_4743

6. Undecaprenyl phosphate transport (cytoplasm to periplasm)
   Undecaprenyl phosphate [periplasm] => Undecaprenyl phosphate [cytosol]

7. Undecaprenyl phosphate-L-Ara4FN transferase
   Undecaprenyl phosphate + Uridine 5''-diphospho-{beta}-4-deoxy-4-formamido-L-arabinose => Undecaprenyl phosphate-4-amino-4-formyl-L-arabinose + UDP  (cytosol)
   Genes: arnC

8. Undecaprenyl phosphate-L-Ara4FN formylase
   H2O + Undecaprenyl phosphate-4-amino-4-formyl-L-arabinose => Formate + Undecaprenyl phosphate-4-amino-4-deoxy-L-arabinose  (cytosol)
   Genes: EcSMS35_2410

9. Transport (cytoplasm to periplasm)
   Undecaprenyl phosphate-4-amino-4-deoxy-L-arabinose [cytosol] => Undecaprenyl phosphate-4-amino-4-deoxy-L-arabinose [periplasm]
   Genes: EcSMS35_2412 and EcSMS35_2414

10. 4-amino-4-deoxy-L-arabinotransferase (LPS lipid A modification, periplasmic face of membrane))
   Core oligosaccharide lipid A + Undecaprenyl phosphate-4-amino-4-deoxy-L-arabinose => 4-Amino-4-deoxy-L-arabinose modified core oligosaccharide lipid A + Undecaprenyl phosphate  (periplasm)
   Genes: arnT

11. Arabinose modified core oligosaccharide lipid A transport via ABC system (periplasm to extracellular)
   4-Amino-4-deoxy-L-arabinose modified core oligosaccharide lipid A [periplasm] + ATP [cytosol] + H2O [cytosol] => 4-Amino-4-deoxy-L-arabinose modified core oligosaccharide lipid A [extracellular space] + ADP [cytosol] + H+ [cytosol] + Phosphate [cytosol]
   Genes: lptA and lptB and EcSMS35_3495 and EcSMS35_4742 and EcSMS35_4743

12. Enterobacterial common antigen (x4) core oligosaccharide lipid A transport via ABC system (periplasm to extracellular)
   ATP [cytosol] + (enterobacterial common antigen)x4 core oligosaccharide lipid A [periplasm] + H2O [cytosol] => ADP [cytosol] + (enterobacterial common antigen)x4 core oligosaccharide lipid A [extracellular space] + H+ [cytosol] + Phosphate [cytosol]
   Genes: lptA and lptB and EcSMS35_3495 and EcSMS35_4742 and EcSMS35_4743

13. Enterobacterial common antigen transferase (flippase, cytoplasm to periplasm)
   Undecaprenyl-diphospho N-acetylglucosamine-N-acetylmannosaminuronate-N-acetamido-4,6-dideoxy-D-galactose [cytosol] => Undecaprenyl-diphospho N-acetylglucosamine-N-acetylmannosaminuronate-N-acetamido-4,6-dideoxy-D-galactose [periplasm]
   Genes: EcSMS35_4156

14. Enterobacterial common antigen polymerase (periplasm)
   2 Undecaprenyl-diphospho N-acetylglucosamine-N-acetylmannosaminuronate-N-acetamido-4,6-dideoxy-D-galactose => (enterobacterial common antigen)x2 undecaprenyl-diphosphate + H+ + Undecaprenyl diphosphate  (periplasm)
   Genes: wzyE and EcSMS35_4149

15. Enterobacterial common antigen polymerase (periplasm)
   (enterobacterial common antigen)x2 undecaprenyl-diphosphate + Undecaprenyl-diphospho N-acetylglucosamine-N-acetylmannosaminuronate-N-acetamido-4,6-dideoxy-D-galactose => (enterobacterial common antigen)x3 undecaprenyl-diphosphate + H+ + Undecaprenyl diphosphate  (periplasm)
   Genes: wzyE and EcSMS35_4149

16. Enterobacterial common antigen polymerase (periplasm)
   (enterobacterial common antigen)x3 undecaprenyl-diphosphate + Undecaprenyl-diphospho N-acetylglucosamine-N-acetylmannosaminuronate-N-acetamido-4,6-dideoxy-D-galactose => (enterobacterial common antigen)x4 undecaprenyl-diphosphate + H+ + Undecaprenyl diphosphate  (periplasm)
   Genes: wzyE and EcSMS35_4149

17. Glucosyltransferase I (LPS core synthesis)
   Inner core oligosaccharide lipid A (E coli) + UDPglucose => Glucosyl-inner core oligosaccharide lipid A + H+ + UDP  (cytosol)
   Genes: rfaG

18. 3-deoxy -D-manno-octulosonic -acid 8-phosphate synthase, EC 2.5.1.55
   D-Arabinose 5-phosphate + H2O + Phosphoenolpyruvate => 3-Deoxy-D-manno-octulosonate 8-phosphate + Phosphate  (cytosol)
   Genes: kdsA

19. 3-deoxy-manno-octulosonate-8-phosphatase, EC 3.1.3.45
   H2O + 3-Deoxy-D-manno-octulosonate 8-phosphate => 3-Deoxy-D-manno-2-octulosonate + Phosphate  (cytosol)
   Genes: kdsC

20. 3-deoxy-manno-octulosonate cytidylyltransferase, EC 2.7.7.38
   CTP + 3-Deoxy-D-manno-2-octulosonate => CMP-3-deoxy-D-manno-octulosonate + Diphosphate  (cytosol)
   Genes: kdsB

21. 3-deoxy-D-manno-octulosonic acid transferase, EC 2.4.99.12
   CMP-3-deoxy-D-manno-octulosonate + 2,3,2'3'-Tetrakis(beta-hydroxymyristoyl)-D-glucosaminyl-1,6-beta-D-glucosamine 1,4'-bisphosphate => CMP + H+ + KDO-lipid IV(A)  (cytosol)
   Genes: waaA

22. 3-deoxy-D-manno-octulosonic acid transferase, EC 2.4.99.13
   CMP-3-deoxy-D-manno-octulosonate + KDO-lipid IV(A) => CMP + H+ + KDO(2)-lipid IV(A)  (cytosol)
   Genes: waaA

23. Endotoxin Synthesis (lauroyl transferase), EC 2.3.1.241
   Dodecanoyl-ACP (n-C12:0ACP) + KDO(2)-lipid IV(A) => Acyl carrier protein + KDO(2)-lipid IV(A) with laurate  (cytosol)
   Genes: lpxL

24. UDP-N-acetylglucosamine acyltransferase, EC 2.3.1.129
   (R)-3-Hydroxytetradecanoyl-[acyl-carrier protein] + UDP-N-acetyl-D-glucosamine <=> Acyl carrier protein + UDP-3-O-(3-hydroxytetradecanoyl)-N-acetylglucosamine  (cytosol)
   Genes: acpP and lpxA

25. UDP-3-O-acetylglucosamine deacetylase, EC 3.5.1.108
   H2O + UDP-3-O-(3-hydroxytetradecanoyl)-N-acetylglucosamine => Acetate + UDP-3-O-(3-hydroxytetradecanoyl)-D-glucosamine  (cytosol)
   Genes: lpxC

26. UDP-3-O-(3-hydroxymyristoyl)glucosamine acyltransferase, EC 2.3.1.191
   (R)-3-Hydroxytetradecanoyl-[acyl-carrier protein] + UDP-3-O-(3-hydroxytetradecanoyl)-D-glucosamine => Acyl carrier protein + H+ + UDP-2,3-bis(3-hydroxytetradecanoyl)glucosamine  (cytosol)
   Genes: lpxD

27. Lipid A disaccaride synthase, EC 2.4.1.182
   2,3-Bis(3-hydroxytetradecanoyl)-beta-D-glucosaminyl 1-phosphate + UDP-2,3-bis(3-hydroxytetradecanoyl)glucosamine => H+ + Lipid A Disaccharide + UDP  (cytosol)
   Genes: lpxB

28. Tetraacyldisaccharide 4'kinase, EC 2.7.1.130
   ATP + Lipid A Disaccharide => ADP + H+ + 2,3,2'3'-Tetrakis(beta-hydroxymyristoyl)-D-glucosaminyl-1,6-beta-D-glucosamine 1,4'-bisphosphate  (cytosol)
   Genes: lpxK

29. UDP-sugar hydrolase, EC 3.6.1.54
   H2O + UDP-2,3-bis(3-hydroxytetradecanoyl)glucosamine => 2 H+ + 2,3-Bis(3-hydroxytetradecanoyl)-beta-D-glucosaminyl 1-phosphate + UMP  (cytosol)
   Genes: lpxH

30. Endotoxin Synthesis (myristoyl transferase), EC 2.3.1.243
   KDO(2)-lipid IV(A) with laurate + Myristoyl-ACP (n-C14:0ACP) => Acyl carrier protein + KDO(2)-lipid (A)  (cytosol)
   Genes: msbB

31. Heptosyltransferase I (LPS core synthesis), EC 2.4
   ADP-L-glycero-D-manno-heptose + KDO(2)-lipid (A) => ADP + H+ + Heptosyl-kdo2-lipidA  (cytosol)
   Genes: rfaC

32. Heptosyltransferase II (LPS core synthesis), EC 2
   ADP-L-glycero-D-manno-heptose + Heptosyl-kdo2-lipidA => ADP + H+ + Heptosyl-heptosyl-kdo2-lipidA  (cytosol)
   Genes: rfaF

33. LPS heptose kinase I (LPS core synthesis)
   ATP + Heptosyl-heptosyl-kdo2-lipidA => ADP + H+ + Phospho-heptosyl-heptosyl-kdo2-lipidA  (cytosol)
   Genes: rfaP

34. Heptosyltransferase III (LPS core synthesis)
   ADP-L-glycero-D-manno-heptose + Phospho-heptosyl-heptosyl-kdo2-lipidA => ADP + H+ + Heptosyl-phospho-heptosyl-heptosyl-kdo2-lipidA  (cytosol)
   Genes: rfaQ

35. Lipid A transport via ABC system (periplasm)
   ATP [cytosol] + H2O [cytosol] + KDO(2)-lipid (A) [cytosol] => ADP [cytosol] + H+ [cytosol] + KDO(2)-lipid (A) [periplasm] + Phosphate [cytosol]
   Genes: msbA

36. Lipid A transport via ABC system (periplasm to extracellular)
   ATP [cytosol] + H2O [cytosol] + KDO(2)-lipid (A) [periplasm] => ADP [cytosol] + H+ [cytosol] + KDO(2)-lipid (A) [extracellular space] + Phosphate [cytosol]
   Genes: lptA and lptB and EcSMS35_3495 and EcSMS35_4742 and EcSMS35_4743

37. Lipid A:hexadecanoate transferase (n-C16:0) (extracellular membrane)
   H+ + Hexadecanoate (n-C16:0) + KDO(2)-lipid (A) => H2O + Hepta-acylated KDO(2)-lipid (A)  (extracellular space)
   Genes: pagP

38. Phosphoethanolamine transferase (c-C16:1)
   KDO(2)-lipid (A) + Phosphatidylethanolamine (dihexadec-9enoyl, n-C16:1) => 1,2-Diacyl-sn-glycerol (dihexadec-9-enoyl, n-C16:1) + Phosphoethanolamine KDO(2)-lipid (A)  (periplasm)
   Genes: EcSMS35_3867

39. Phosphoethanolamine lipid A transport via ABC system (periplasm to extracellular)
   ATP [cytosol] + Phosphoethanolamine KDO(2)-lipid (A) [periplasm] + H2O [cytosol] => ADP [cytosol] + Phosphoethanolamine KDO(2)-lipid (A) [extracellular space] + H+ [cytosol] + Phosphate [cytosol]
   Genes: lptA and lptB and EcSMS35_3495 and EcSMS35_4742 and EcSMS35_4743

40. Phosphoethanolamine transferase (c-C16:1)
   KDO(2)-lipid (A) + Phosphatidylethanolamine (dioctadec-11-enoyl, n-C18:1) => 1,2-Diacyl-sn-glycerol (dioctadec-11-enoyl, n-C18:1) + Phosphoethanolamine KDO(2)-lipid (A)  (periplasm)
   Genes: EcSMS35_3867

41. Endotoxin Synthesis (palmitoleoyl ACP)
   Cis-hexadec-9-enoyl-[acyl-carrier protein] (n-C16:1) + KDO(2)-lipid IV(A) => Acyl carrier protein + KDO(2)-lipid IV(A) with palmitoleoyl  (cytosol)
   Genes: EcSMS35_2529

42. Endotoxin Synthesis (myristoyl transferase)
   KDO(2)-lipid IV(A) with palmitoleoyl + Myristoyl-ACP (n-C14:0ACP) => Acyl carrier protein + Cold adapted KDO(2)-lipid (A)  (cytosol)
   Genes: msbB

43. Lipid (cold) A transport via ABC system (periplasm)
   ATP [cytosol] + H2O [cytosol] + Cold adapted KDO(2)-lipid (A) [cytosol] => ADP [cytosol] + H+ [cytosol] + Cold adapted KDO(2)-lipid (A) [periplasm] + Phosphate [cytosol]
   Genes: msbA

44. Cold lipid A transport via ABC system (periplasm to extracellular)
   ATP [cytosol] + H2O [cytosol] + Cold adapted KDO(2)-lipid (A) [periplasm] => ADP [cytosol] + H+ [cytosol] + Cold adapted KDO(2)-lipid (A) [extracellular space] + Phosphate [cytosol]
   Genes: lptA and lptB and EcSMS35_3495 and EcSMS35_4742 and EcSMS35_4743

45. KDO(2)-lipid IV A transport via ABC system (periplasm to extracellular)
   ATP [cytosol] + H2O [cytosol] + KDO(2)-lipid IV(A) [periplasm] => ADP [cytosol] + H+ [cytosol] + KDO(2)-lipid IV(A) [extracellular space] + Phosphate [cytosol]
   Genes: lptA and lptB and EcSMS35_3495 and EcSMS35_4742 and EcSMS35_4743

46. O16 antigen (x4) core oligosaccharide lipid A transport via ABC system (periplasm to extracellular)
   ATP [cytosol] + H2O [cytosol] + (O16 antigen)x4 core oligosaccharide lipid A [periplasm] => ADP [cytosol] + H+ [cytosol] + (O16 antigen)x4 core oligosaccharide lipid A [extracellular space] + Phosphate [cytosol]
   Genes: lptA and lptB and EcSMS35_3495 and EcSMS35_4742 and EcSMS35_4743

47. Rhamanosyl-N-acetylglucosamyl-undecaprenyl diphosphate O-acetyltransferase (LPS O16 antigen biosynthesis)
   Acetyl-CoA + Rhamanosyl-N-acetylglucosamyl-undecaprenyl diphosphate => O-acetyl-rhamanosyl-N-acetylglucosamyl-undecaprenyl diphosphate + CoA  (cytosol)
   Genes: wbbJ

48. Glucosyltransferase II (LPS O16 antigen biosynthesis)
   Galactofuranosyl-glucosyl-O-acetyl-rhamanosyl-N-acetylglucosamyl-undecaprenyl diphosphate + UDPglucose => H+ + O16 antigen undecaprenyl diphosphate + UDP  (cytosol)

49. Sedoheptulose 7-phosphate isomerase, EC 5.3.1.28
   Sedoheptulose 7-phosphate => D-Glycero-D-manno-heptose 7-phosphate  (cytosol)
   Genes: gmhA

50. D-glycero-D-manno-heptose 7-phosphate kinase
   ATP + D-Glycero-D-manno-heptose 7-phosphate => ADP + D-Glycero-D-manno-heptose 1,7-bisphosphate + H+  (cytosol)
   Genes: hldE

51. D-glycero-D-manno-heptose 1,7-bisphosphate phosphatase
   D-Glycero-D-manno-heptose 1,7-bisphosphate + H2O => D-Glycero-D-manno-heptose 1-phosphate + Phosphate  (cytosol)
   Genes: EcSMS35_0212

52. D-glycero-D-manno-hepose 1-phosphate adenyltransferase, EC 2.7.7.70
   ATP + D-Glycero-D-manno-heptose 1-phosphate + H+ => ADP-D-glycero-D-manno-heptose + Diphosphate  (cytosol)
   Genes: hldE

53. ADP-D-glycero-D-manno-heptose epimerase, EC 5.1.3.20
   ADP-D-glycero-D-manno-heptose => ADP-L-glycero-D-manno-heptose  (cytosol)
   Genes: rfaD

54. UDP-glucuronate C-4'' decarboxylase, EC 1.1.1.305
   NAD+ + UDP-D-glucuronate => CO2 + NADH + UDP-4-keto-pyranose  (cytosol)
   Genes: arnA

55. UDP-4''-ketopentose:UDP-4-amino-4-deoxy-L-arabinose aminotransferase, EC 2.6.1.87
   L-Glutamate + UDP-4-keto-pyranose <=> 2-Oxoglutarate + Uridine 5''-diphospho-{beta}-4-deoxy-4-amino-L-arabinose  (cytosol)
   Genes: arnB

56. UDP-L-Ara4N formyltransferase, EC 2.1.2.13
   10-Formyltetrahydrofolate + Uridine 5''-diphospho-{beta}-4-deoxy-4-amino-L-arabinose => H+ + 5,6,7,8-Tetrahydrofolate + Uridine 5''-diphospho-{beta}-4-deoxy-4-formamido-L-arabinose  (cytosol)
   Genes: arnA

Genes: lptA, lptB, EcSMS35_3495, EcSMS35_4742, EcSMS35_4743, rfaD, EcSMS35_2323, msbA, wzyE, EcSMS35_4149, EcSMS35_4156, lpxL, msbB, EcSMS35_2529, rfaG, rfaP, rfaC, rfaF, rfaQ, kdsC, kdsA, arnT, kdsB, pagP, lpxB, waaA, hldE, EcSMS35_0212, wbbJ, EcSMS35_3867, gmhA, lpxK, lpxD, arnA, arnB, acpP, lpxA, lpxC, EcSMS35_2412, EcSMS35_2414, EcSMS35_2410, arnC, lpxH